# SF3A complex
Organism: Saccharomyces cerevisiae S288C
Complex Portal accession: CPX-1648
Assembly: Heterotrimer

Essential role in pre-mRNA splicing. A core component of the mature U2 snRNP (small nuclear ribonucleoprotein particle), a dynamic 17S particle which assembles as part of the spliceosome. Displacement of SF3A from the spliceosome initiates the first step of the splicing reaction.

Properties: Structural studies suggest a bifurcated assembly of the three subunits, with Prp9 interacting with Prp21 via a bidentate-binding mode, and Prp21 wrapping around Prp11. Prp9 contains a major binding site for stem-loop IIa of U2 snRNA.

Gene Ontology: mRNA splicing, via spliceosome (GO:0000398); U2 snRNA binding (GO:0030620); U2-type prespliceosome (GO:0071004)

Components:
- PRP9 (Pre-mRNA-splicing factor PRP9, UniProt P19736), 1 copy
- PRP21 (Pre-mRNA-splicing factor PRP21, UniProt P32524), 1 copy
- PRP11 (Pre-mRNA-splicing factor PRP11, UniProt Q07350), 1 copy

PDB structures: 4dgw
Evidence: physical interaction evidence used in manual assertion (ECO:0000353); intact:EBI-11413487